cocaethylene
Canis lupus familiaris, Comparative Toxicogenomics Database, MeSH C066444

Effects on cell and tissue processes:
- cocaethylene results in increased regulation of blood pressure, in Cardiovascular System (PMID 12215047)
